Curated chemical-gene interactions, Comparative Toxicogenomics Database
Organism: Mus musculus

The compound results in decreased phosphorylation of protein:
- Aurkb (PMID 29200404)

Compound: 2-((3-((4-((5-(2-((3-fluorophenyl)amino)-2-oxoethyl)-1H-pyrazol-3-yl)amino)quinazolin-7-yl)oxy)propyl)(ethyl)amino)ethyl dihydrogen phosphate (MeSH C520647)
